Lamotrigine
Homo sapiens, Comparative Toxicogenomics Database, MeSH D000077213

Lamotrigine results in decreased activity of protein:
- CYP17A1, HSD3B2 (PMID 15730543)
- ABCB1 (PMID 18408562)
- CYP19A1 (PMID 17959350)
- KCNH2 (PMID 15716081)
- SCN2A (PMID 11212204)

Lamotrigine results in decreased expression of mRNA:
- LIN28A, POU5F1, STAR (PMID 37505509)

Lamotrigine results in increased expression of mRNA:
- MIR155, MIR18A, MIR21 (PMID 29644860)

Interactions in context:
- [Carbamazepine co-treated with Lamotrigine] results in increased secretion of AMH protein (PMID 37505509)
- coumarin inhibits the reaction [CYP2A6 protein results in increased glutathionylation of Lamotrigine] (PMID 19961160)
- CYP2A6 protein results in increased activity of Lamotrigine (PMID 19961160)
- CYP2A6 protein results in increased glutathionylation of Lamotrigine (PMID 19961160)
- Tranylcypromine inhibits the reaction [CYP2A6 protein results in increased glutathionylation of Lamotrigine] (PMID 19961160)
- CYP2B6 protein results in increased glutathionylation of Lamotrigine (PMID 19961160)
- CYP2D6 protein results in increased glutathionylation of Lamotrigine (PMID 19961160)
- CYP2E1 protein results in increased glutathionylation of Lamotrigine (PMID 19961160)
- Ditiocarb inhibits the reaction [CYP2E1 protein results in increased glutathionylation of Lamotrigine] (PMID 19961160)
- CYP3A4 protein results in increased glutathionylation of Lamotrigine (PMID 19961160)
- DBH protein results in increased susceptibility to Lamotrigine (PMID 20021991)
- DRD2 protein results in increased susceptibility to Lamotrigine (PMID 20021991)
- HLA-B gene polymorphism affects the susceptibility to Lamotrigine (PMID 20235791, 20485159)
- HRH1 protein results in increased susceptibility to Lamotrigine (PMID 20021991)
- MC2R protein results in increased susceptibility to Lamotrigine (PMID 20021991)
- NR3C1 protein results in increased susceptibility to Lamotrigine (PMID 20021991)
- UGT1A3 protein results in increased glucuronidation of Lamotrigine (PMID 17151188)
- [Phenobarbital results in increased activity of UGT1A4 protein] which results in increased glucuronidation of Lamotrigine (PMID 19845433)
- [pirinixic acid results in increased activity of UGT1A4 protein] which results in increased glucuronidation of Lamotrigine (PMID 19845433)
- [Pregnenolone Carbonitrile results in increased activity of UGT1A4 protein] which results in increased glucuronidation of Lamotrigine (PMID 19845433)
- UGT1A4 protein results in increased glucuronidation of Lamotrigine (PMID 17151188, 19845433)

Effects on cell and tissue processes:
- [Lamotrigine results in decreased testosterone secretion] which results in decreased secretion of Testosterone, in Testis, Cells, Cultured (PMID 37505509)
- Lamotrigine affects xenobiotic metabolic process (PMID 25745819)
